fumarate(2-)
Type: small molecule
Organism: Homo sapiens
Identifier: CHEBI:29806

Targets:
- fumarate(2-) (small molecule) up-regulates Citric_Acid_Cycle (phenotype) (indirect). PMID 30090811
- fumarate(2-) (small molecule) up-regulates the quantity of (S)-malate(2-) (small molecule) as its precursor. PMID 30761759